Automatic matches of the figure's words to Homo sapiens gene names (unchecked): APP, MAPK8, PSEN1, MAPK9, MAPK10, SERPINF1

Caption: Simplified model depicting the pathway of Aβ42 regulated by PEDF. (a) The phosphorylation of JNK is inhibited by high levels of PEDF in the physiological state. (b) Aβ42 is upregulated by JNK pathway activation lack of PEDF in the pathological state
Paper: Pigment Epithelium-Derived Factor Plays a Role in Alzheimer’s Disease by Negatively Regulating Aβ42. Mao Huang, et al. Neurotherapeutics. 2018 Jul;15(3):728-741. PMC6095778, F7
Pathway figure: Simplified model depicting the pathway of AB42 regulated by PEDF
